Dpp4 (MGI:MGI:94919)
Organism: Mus musculus
Type: Gene Ontology causal activity model

Annotated activities:
- Dpp4 acts causally upstream of or within locomotory exploration behavior [mutant phenotype: PMID 16712972]
- Dpp4 acts causally upstream of or within psychomotor behavior [mutant phenotype: PMID 16712972]
- Dpp4 acts causally upstream of or within behavioral fear response [mutant phenotype: PMID 16712972]
Other statements:
- Dpp4 (located in intercellular canaliculus) [direct assay: PMID 12068294]